hsa-miR-7161-3p
Homo sapiens, miRTarBase

Content: experimentally tested microRNA to target interactions; genes are those of the organism named

Weak evidence from HITS-CLIP, PMID 19536157 (3):
MYH15, SDAD1, MAT1A

Weak evidence from HITS-CLIP, PMID 21572407 (1):
CADM1

Weak evidence from HITS-CLIP, PMID 23313552 (2):
- FZD6 (frizzled class receptor 6)
- AMMECR1L (AMMECR1 like)

Weak evidence from HITS-CLIP, PMID 23824327 (12):
SNAP29, TG, KCNK5, FAM151B, METTL14, U2SURP, IGF1R, ZNF175, RABGAP1L, NNT, SPIB, EID1

Weak evidence from HITS-CLIP, PMID 27418678 (1):
CNNM3

Weak evidence from PAR-CLIP, PMID 20371350 (5):
- BCL2L2-PABPN1 (BCL2L2-PABPN1 readthrough)
- ZNF460 (zinc finger protein 460)
- POTEM (POTE ankyrin domain family member M)
- PCCB (propionyl-CoA carboxylase subunit beta)
- POTEG (POTE ankyrin domain family member G)

Weak evidence from PAR-CLIP, PMID 21572407 (3):
NBEAL1, ATXN2L, PMEPA1

Weak evidence from PAR-CLIP, PMID 22012620 (3):
NUDT21 ITGB3BP RPS4Y1

Weak evidence from PAR-CLIP, PMID 22100165 (8):
ALG14, COPRS, TBC1D8, SLC44A1, GTPBP4, STYX, ARHGEF28, ANTXR2

Weak evidence from PAR-CLIP, PMID 22291592 (1):
- CANX (calnexin)

Weak evidence from PAR-CLIP, PMID 23446348 (2):
- DEK (DEK proto-oncogene)
- KLHL15 (kelch like family member 15)

Weak evidence from PAR-CLIP, PMID 23592263 (4):
- BCL3 (BCL3 transcription coactivator)
- VPS52 (VPS52 subunit of GARP complex)
- AFF4 (ALF transcription elongation factor 4)
- YOD1 (YOD1 deubiquitinase)

Weak evidence from PAR-CLIP, PMID 24398324 (1):
SQSTM1

Weak evidence from PAR-CLIP, PMID 26701625 (2):
- NONO (non-POU domain containing octamer binding)
- ENPP1 (ectonucleotide pyrophosphatase/phosphodiesterase 1)

Weak evidence from PAR-CLIP, PMID 27292025 (3):
SPTLC3, SMC4, CERS2
